Ligand: RY785
Type: synthetic organic

Targets:
- Kv2.1 [KCNB1] (gating inhibitor; pIC50 5.9; human; PMID 21948463)
- Kv2.2 [KCNB2] (gating inhibitor; pIC50 6.7; human; PMID 21948463)